Organism: Homo sapiens
Assembly: Heterodimer

Components:
- CCNE2 (G1/S-specific cyclin-E2, UniProt O96020), 1 copy
- CDK2 (Cyclin-dependent kinase 2, UniProt P24941), 1 copy

EC: 2.7.11.22
Rhea reactions: RHEA:17989, RHEA:46608
Reactome: R-HSA-68372, R-HSA-68368
ChEMBL targets: CHEMBL4523633
Evidence: physical interaction evidence used in manual assertion (ECO:0000353); intact:EBI-375320
References: PMID 15838514

Complex: Cyclin E2-CDK2 complex
Complex Portal accession: CPX-2016

Cyclin-dependent protein kinase complex. Required for G1 to S phase transition of the mitotic cell cycle. Hyper-phosphorylation of Rb proteins by cyclin E:CDK2 complexes leads to their inactivation which allows transcription of E2F-controlled genes such as cyclin E1 itself. Additional substrates include the p27 cell cycle inhibitor and the NPAT/p220 transcription factor Complex formation enables substrate binding to the kinase.

Gene Ontology: cyclin E2-CDK2 complex (GO:0097135); G1/S transition of mitotic cell cycle (GO:0000082)